Organism: Homo sapiens

Regulation collected from pathway and interaction resources:
RELA (Transcription factor p65) activates [this gene product] [BioGRID, CancerCellMap, HINT, HPRD, InnateDB, IntAct, KEGG, Lit-BM-17, Macrophage, NetPath, SPIKE, Wang; PMID 2050119, 21544861, 22261743, 25590437, 34100597, 8798655, 14743216, 9450761, 9824778, 10498867, 11880271, 12414801, 14645533, 15660126, 15799966, 16204234, 17982102, 19683540, 20547752, 21270162, 21483817, 29084252, 35271311, 8246997, 9556555, 9722548, 9865693, 11970949, 15657065, 17962807, 8428580, 10799898, 11571291, 12947093, 15818410, 16209943, 17855547, 18321863, 21763497, 21988832, 22808155, 11976329, 14690596, 16105840, 16740634, 20154269, 20237821, 22139845, 23687337, 24175631, 24634218, 25355951, 25609649, 8255759, 15145317, 15214841, 15218526, 15371334, 16285893, 16493424, 16793322, 16846590, 16970925, 17072322, 17072323, 17072327, 17561400, 7479976, 7628694, 8657102, 9437432, 18215660, 20110362, 9426183, 17145710]
NFKBIA (NF-kappa-B inhibitor alpha) activates or inhibits [this gene product] [BioGRID, CA1, CancerCellMap, Cui2007, DIP, HINT, HPRD, InnateDB, IntAct, KEGG, Lit-BM-17, Macrophage, NetPath, SIGNOR, SPIKE, TCRcuration, Wang; PMID 16210649, 7891711, 8631829, 2184941, 10655476, 11571291, 9426183, 9738011, 14743216, 17003112, 26496610, 33961781, 35271311, 8887676, 9135156, 9865693, 9865694, 9566883, 10329681, 1340770, 21719482, 9315679, 21988832, 11020244, 11313474, 20237821, 20558726, 20980497, 25609649, 26186194, 7739549, 9572494, 10497169, 15145317, 15214841, 15371334, 15836773, 16513645, 16846590, 16970925, 17561400, 7867065, 9597130, 17145710, 12670396, 15084594, 23109003]
IKBKB (Inhibitor of nuclear factor kappa-B kinase subunit beta) inhibits (majority of sources) or activates [this gene product] [BEL-Large-Corpus, Cui2007, HINT, HPRD, HPRD-phos, InnateDB, IntAct, KEGG, Lit-BM-17, Macrophage, NCI-PID, PhosphoNetworks, PhosphoPoint, PhosphoSite, REACH, RLIMS-P, SIGNOR, SPIKE, Sparser, Wang, dbPTM, iPTMnet, phosphoELM; PMID 11158290, 11297557, 11976329, 12482991, 35271311, 10469655, 10835356, 25241761, 12842894, 15489227, 19250910, 31598684, 11246025, 15212693, 18782567, 19519322, 26999213, 27187478, 27402796, 27554194, 29485707, 29642643, 32724474, 15199157, 16713569]
BCL3 (B-cell lymphoma 3 protein) activates [this gene product] [HINT, HPRD, InnateDB, KEGG, Macrophage, NetPath, SIGNOR, SPIKE, Wang; PMID 10362352, 10469655, 14678988, 15469820, 15829968, 17962807, 30833792, 8428580, 16108830, 18668140, 10453354, 11931770, 16513645, 17561400, 8330739, 9218802, 21912613, 17183360]
NFKBIB (NF-kappa-B inhibitor beta) inhibits [this gene product] [CA1, CancerCellMap, Cui2007, HINT, HPRD, IntAct, Macrophage, NetPath, SPIKE, TCRcuration, Wang; PMID 8816457, 14743216, 33961781, 35271311, 10497169, 11571291, 15145317, 15371334, 15836773, 16513645, 7867065, 9597130, 17145710, 12670396, 15084594, 23109003]
CHUK (Inhibitor of nuclear factor kappa-B kinase subunit alpha) inhibits (majority of sources) or activates [this gene product] [CancerCellMap, Cui2007, HINT, HPRD, HPRD-phos, InnateDB, IntAct, KEGG, Macrophage, NetPath, PhosphoPoint, PhosphoSite, REACH, SIGNOR, SPIKE, Sparser, Wang, iPTMnet, phosphoELM; PMID 10469655, 12482991, 14743216, 11297557, 11976329, 35271311, 11158290, 15489227, 15494311, 16382138, 11246025, 27554194, 16713569, 19442713]
MAP3K8 (Mitogen-activated protein kinase kinase kinase 8) inhibits [this gene product] [CancerCellMap, HINT, HPRD, InnateDB, IntAct, KEGG, Lit-BM-17, NetPath, PhosphoPoint, SPIKE, Wang; PMID 9950430, 12832462, 14743216, 16291755, 25852190, 29084252, 15169888, 21988832, 25609649, 17145710]
BTRC (F-box/WD repeat-containing protein 1A) inhibits [this gene product] [BioGRID, HINT, HPRD, InnateDB, LMPID, NCI-PID, SIGNOR, SPIKE, Wang; PMID 11953428, 12482991, 33961781, 9990852, 10835356, 11158290]
GSK3B (Glycogen synthase kinase-3 beta) activates [this gene product] [HPRD, HPRD-phos, InnateDB, PhosphoNetworks, PhosphoPoint, PhosphoSite, REACH, SIGNOR, Sparser, iPTMnet, phosphoELM; PMID 11425860, 18669648, 12871932, 17693123, 24618402, 26999213]
EP300 (Histone acetyltransferase p300) acts on [this gene product] [BioGRID, HINT, Macrophage, Wang; PMID 11739381, 12960163, 12456660, 16135789, 16382138]
PRKACA (cAMP-dependent protein kinase catalytic subunit alpha) activates [this gene product] [CA1, Cui2007, HPRD, PhosphoPoint, PhosphoSite, RLIMS-P, SIGNOR, Wang, iPTMnet, phosphoELM; PMID 15197457, 12947093, 15642694, 17959673, 19531803]
TNIP1 (TNFAIP3-interacting protein 1) inhibits [this gene product] [HINT, IntAct, Lit-BM-17, SPIKE, Wang; PMID 14743216, 33961781, 21988832, 19695220, 25609649]
TNIP2 (TNFAIP3-interacting protein 2) inhibits [this gene product] [CancerCellMap, HINT, HPRD, InnateDB, IntAct, Lit-BM-17, NetPath, SPIKE, Wang; PMID 14743216, 15169888, 29084252, 21988832, 25609649]
NFKBIE (NF-kappa-B inhibitor epsilon) inhibits [this gene product] [CancerCellMap, HINT, HPRD, InnateDB, IntAct, Lit-BM-17, NetPath, SIGNOR, SPIKE, Wang; PMID 14743216, 9315679, 12835716, 17145710]
NR3C1 (Glucocorticoid receptor) inhibits [this gene product] [BioGRID, HPRD, SPIKE, Wang; PMID 16380507, 7823959, 8290595, 16713569]
RNF123 (E3 ubiquitin-protein ligase RNF123) inhibits [this gene product] [BioGRID, SIGNOR; PMID 28389511, 28923245, 34873064, 25860612]
CHEK1 (Serine/threonine-protein kinase Chk1) inhibits [this gene product] [PhosphoSite, SIGNOR, Sparser, iPTMnet; PMID 22152481, 23180782, 33024116]
HDAC3 (Histone deacetylase 3) inhibits [this gene product] [Macrophage, Wang; PMID 12150997, 15494311, 15811852]
IKBKG (NF-kappa-B essential modulator) activates [this gene product] [Cui2007, HINT, HPRD, NetPath, SPIKE, Wang; PMID 14743216, 15043934, 35271311]
MEN1 (Menin) inhibits [this gene product] [DIP, HPRD, IntAct, SPIKE, Wang; PMID 11526476, 16713569, 16997566]
TXN (Thioredoxin) activates (majority of sources) or inhibits [this gene product] [HINT, HPRD, Lit-BM-17, SPIKE, Wang; PMID 7788295, 25609649, 18786561]
BRCA1 (Breast cancer type 1 susceptibility protein) activates [this gene product] [HPRD, SPIKE, Wang; PMID 12700228, 16713569]
CASP10+FADD+FAF1+FAS complex activates [this gene product] [SPIKE; PMID 15289496, 15843523]
CFLAR+RIPK1 complex inhibits [this gene product] [SPIKE; PMID 15289496, 15843523]
CREBBP (Histone lysine acetyltransferase CREBBP) activates [this gene product] [Macrophage, SPIKE, Wang; PMID 16835236, 12789342]
PRKCZ (Protein kinase C zeta type) activates [this gene product] [Macrophage, Wang; PMID 11684013, 12881425]
RPS6KA5 (Ribosomal protein S6 kinase alpha-5) acts on [this gene product] [Macrophage; PMID 12628924, 17255956]
TNF (Tumor necrosis factor) activates [this gene product] [REACH, Sparser, Wang; PMID 12482991, 21786215]
BAG1 (BAG family molecular chaperone regulator 1) inhibits [this gene product] [InnateDB, Wang; PMID 21963853]
BTRC+CUL1+SKP1 complex activates [this gene product] [SIGNOR; PMID 11295495]
CASP8AP2 (CASP8-associated protein 2) activates [this gene product] [SIGNOR; PMID 22075988]
CDK9 (Cyclin-dependent kinase 9) acts on [this gene product] [HPRD, InnateDB, PhosphoPoint; PMID 12173051]
CFLAR (CASP8 and FADD-like apoptosis regulator) inhibits [this gene product] [CancerCellMap, HPRD, InnateDB, NetPath, Wang; PMID 13679070]
CHUK+IKBKB+IKBKG complex activates [this gene product] [SPIKE; PMID 15485931]
CROT (Peroxisomal carnitine O-octanoyltransferase) inhibits [this gene product] [KEGG, SPIKE; PMID 14743216]
E2F1 (Transcription factor E2F1) inhibits [this gene product] [DIP, HPRD, Wang; PMID 9368006]
HMGB1 (High mobility group protein B1) activates [this gene product] [HPRD, Wang; PMID 12604365]
HTT (Huntingtin) activates [this gene product] [SPIKE, Wang; PMID 16713569]
IL10 (Interleukin-10) inhibits [this gene product] [SPIKE, Wang; PMID 12773629]
IL2RA (Interleukin-2 receptor subunit alpha) activates [this gene product] [HPRD, Wang; PMID 2497520]
MAP3K7 (Mitogen-activated protein kinase kinase kinase 7) activates [this gene product] [Macrophage, Wang; PMID 12842894]
NKRF (NF-kappa-B-repressing factor) inhibits [this gene product] [HPRD, SPIKE; PMID 10562553]
PARP1 (Poly [ADP-ribose] polymerase 1) activates [this gene product] [Cui2007, HPRD, Wang; PMID 11590148]
PERP (p53 apoptosis effector related to PMP-22) inhibits [this gene product] [SIGNOR; PMID 25860612]
PRKDC (DNA-dependent protein kinase catalytic subunit) acts on [this gene product] [PhosphoPoint, PhosphoSite, SPIKE, iPTMnet; PMID 14743216]
RBX1 (E3 ubiquitin-protein ligase RBX1) activates [this gene product] [SIGNOR; PMID 11295495]
RIPK1 (Receptor-interacting serine/threonine-protein kinase 1) activates [this gene product] [HPRD, Wang; PMID 16291755]
RSF1 (Remodeling and spacing factor 1) inhibits [this gene product] [HPRD, InnateDB, SPIKE, Wang; PMID 15242768]
TBK1 (Serine/threonine-protein kinase TBK1) activates [this gene product] [HPRD, KEGG, Macrophage, PhosphoSite, phosphoELM; PMID 15489227]
TNFSF10 (Tumor necrosis factor ligand superfamily member 10) activates [this gene product] [SIGNOR; PMID 23647548]
TNFSF11 (Tumor necrosis factor ligand superfamily member 11) activates [this gene product] [HPRD, Wang; PMID 10635328]
TSC22D3 (TSC22 domain family protein 3) inhibits [this gene product] [HPRD, Wang; PMID 11468175]
UBE2D3 (Ubiquitin-conjugating enzyme E2 D3) activates (majority of sources) or inhibits [this gene product] [CancerCellMap, HPRD, SPIKE, Wang; PMID 10835356]
UNC5CL (UNC5C-like protein) inhibits [this gene product] [CancerCellMap, HPRD, Wang; PMID 14769797]
Signalling regulators without a cited paper, each activates [this gene product]: ADIPOQ, AGER, AKT1, BDNF, BRD4, C4BPA, CASP10, CCK, CCN2, CCR1, CD28, CD40, CPAP, CRP, CSF2, CSNK2A1, CSNK2A2, CSNK2B, CXCL8, DDX1, DHX9, EDN1, EGF, EGFR, EIF2AK2, EPOR, ERBB2, ERC1, EXTL3, FAF1, FASLG, FGF7, FUS, GDNF, GMFB, IFNA1, IFNG, IL12B, IL12RB1, IL13, IL15, IL17A, IL18, IL1B, IL1R1, IL1RAP, IL23A, IL23R, IL4, IRAK1, ITGAM, ITGB2, JAK2, LCE1E, LCK, LPAR1, LPAR2, LPAR3, LYN, MALT1, MAP3K1, MAP3K2, MAP3K3, MAPK1, MAPK14, MAPK3, MTDH, NGF, NGFR, NLRP3, NOD2, NQO1, NRG1, PAK1, PDPK1, PIK3R1, PRKCA, PRKCD, PRKCI, PRL, PRNP, PSIP1, PYCARD, RAC2, RAC3, RHOB, RIPK2, RRM2, SAA1, SMC3, SQSTM1, SRC, SUCLA2, SYK, SYT1, TGM2, TICAM1, TNFRSF1A, TNFRSF8, TP53, TP53BP2, TRADD, TRAF1, TRAF6, TYK2, VCAM1, ZBTB7A, ZMYND11 [Wang]; AKT3, MAP4K4, PRKCQ, ROCK1, TLR2, TLR5 [KEGG]; ATM, FADD, FAS, INPP5J, MAP2K6, PIK3CA, TRAF2 [Cui2007, Wang]; RAC1 [Cui2007, KEGG, Wang]; TLR4 [KEGG, Wang]
Signalling regulators without a cited paper, each inhibits [this gene product]: AHR, AKAP13, ANGPT1, CARD10, CDKN2A, CHFR, COMMD1, COPS3, CUL1, F2R, FBXL5, FBXO15, FBXO31, FBXO6, FEM1A, FOXP3, HSPB1, MYC, PIAS3, PIK3AP1, POU2F1, PPARG, SGK1, SIVA1, SKP1, SLPI, TDP2, TEK, TGFB2, TLE5, TNFAIP3, TNIP3, TRAF3 [Wang]; IKBKE [HPRD, PhosphoPoint, PhosphoSite, Wang, phosphoELM]; NLRP12, SIRT1 [KEGG]
Signalling regulators without a cited paper, each activates (majority of sources) or inhibits [this gene product]: MAP3K14 [KEGG, Wang]
Signalling regulators without a cited paper, each acts on [this gene product]: PRKX, PRKY [HPRD, PhosphoSite, phosphoELM]
[this gene product] ([this gene product]) induces transcription of [this gene product] [ENCODE-proximal, ExTRI, FANTOM4, HTRI, HTRIdb, KEGG, ReMap, TRRUST, DoRothEA confidence A; PMID 11066090, 12471036, 14570916, 16513841, 16778171, 1740105, 18467438, 19289835, 19469019, 23242156, 24068327, 7905283, 8428579, 8454856, 9053449]
[this gene product] complex induces transcription of [this gene product] [ExTRI, GEREDB, HTRI, TRRUST; PMID 11066090, 14570916, 16135789, 16513841, 1740105, 1777483, 19324081, 19469019, 20427719, 20596645, 21346255, 23626833, 8793106, 9053449, 9417120]
[this gene product]+NFKB2 complex induces transcription of [this gene product] [ExTRI, GEREDB, HTRI, TRRUST; PMID 11066090, 14570916, 16135789, 16513841, 1740105, 1777483, 19324081, 19469019, 20427719, 20596645, 21346255, 23626833, 8793106, 9053449, 9417120]
[this gene product]+REL complex induces transcription of [this gene product] [ExTRI, GEREDB, HTRI, TRRUST; PMID 11066090, 14570916, 16135789, 16513841, 1740105, 1777483, 19324081, 19469019, 20427719, 20596645, 21346255, 23626833, 8793106, 9053449, 9417120]
[this gene product]+RELA complex induces transcription of [this gene product] [ExTRI, GEREDB, HTRI, KEGG-MEDICUS, TRRUST; PMID 11066090, 14570916, 16135789, 16513841, 1740105, 1777483, 19324081, 19469019, 20427719, 20596645, 21346255, 23626833, 8793106, 9053449, 9417120]
[this gene product]+RELB complex induces transcription of [this gene product] [ExTRI, GEREDB, HTRI, TRRUST; PMID 11066090, 14570916, 16135789, 16513841, 1740105, 1777483, 19324081, 19469019, 20427719, 20596645, 21346255, 23626833, 8793106, 9053449, 9417120]
NFKB2 complex induces transcription of [this gene product] [ExTRI, GEREDB, HTRI, TRRUST; PMID 11066090, 14570916, 16135789, 16513841, 1740105, 1777483, 19324081, 19469019, 20427719, 20596645, 21346255, 23626833, 8793106, 9053449, 9417120]
NFKB2+REL complex induces transcription of [this gene product] [ExTRI, GEREDB, HTRI, TRRUST; PMID 11066090, 14570916, 16135789, 16513841, 1740105, 1777483, 19324081, 19469019, 20427719, 20596645, 21346255, 23626833, 8793106, 9053449, 9417120]
NFKB2+RELA complex induces transcription of [this gene product] [ExTRI, GEREDB, HTRI, TRRUST; PMID 11066090, 14570916, 16135789, 16513841, 1740105, 1777483, 19324081, 19469019, 20427719, 20596645, 21346255, 23626833, 8793106, 9053449, 9417120]
NFKB2+RELB complex induces transcription of [this gene product] [ExTRI, GEREDB, HTRI, TRRUST; PMID 11066090, 14570916, 16135789, 16513841, 1740105, 1777483, 19324081, 19469019, 20427719, 20596645, 21346255, 23626833, 8793106, 9053449, 9417120]
REL complex induces transcription of [this gene product] [ExTRI, GEREDB, HTRI, TRRUST; PMID 11066090, 14570916, 16135789, 16513841, 1740105, 1777483, 19324081, 19469019, 20427719, 20596645, 21346255, 23626833, 8793106, 9053449, 9417120]
RELA complex induces transcription of [this gene product] [ExTRI, GEREDB, HTRI, TRRUST; PMID 11066090, 14570916, 16135789, 16513841, 1740105, 1777483, 19324081, 19469019, 20427719, 20596645, 21346255, 23626833, 8793106, 9053449, 9417120]
RELA+RELB complex induces transcription of [this gene product] [ExTRI, GEREDB, HTRI, TRRUST; PMID 11066090, 14570916, 16135789, 16513841, 1740105, 1777483, 19324081, 19469019, 20427719, 20596645, 21346255, 23626833, 8793106, 9053449, 9417120]
RELB complex induces transcription of [this gene product] [ExTRI, GEREDB, HTRI, TRRUST; PMID 11066090, 14570916, 16135789, 16513841, 1740105, 1777483, 19324081, 19469019, 20427719, 20596645, 21346255, 23626833, 8793106, 9053449, 9417120]
REL+RELA complex induces transcription of [this gene product] [ExTRI, GEREDB, HTRI, TRRUST; PMID 11066090, 14570916, 16135789, 16513841, 1740105, 1777483, 19324081, 19469019, 20427719, 20596645, 21346255, 23626833, 8793106, 9053449, 9417120]
REL+RELB complex induces transcription of [this gene product] [ExTRI, GEREDB, HTRI, TRRUST; PMID 11066090, 14570916, 16135789, 16513841, 1740105, 1777483, 19324081, 19469019, 20427719, 20596645, 21346255, 23626833, 8793106, 9053449, 9417120]
RELA (Transcription factor p65) induces transcription of [this gene product] [ARACNe-GTEx, ExTRI, FANTOM4, GEREDB, HOCOMOCO, JASPAR, KEGG, ReMap, TRRUST, DoRothEA confidence A; PMID 16135789, 16513645, 16513841, 16778171, 1740105, 19469019, 20427719, 20596645, 21420936, 23362108, 8454856, 9417120]
NFKBIA (NF-kappa-B inhibitor alpha) activates or inhibits [this gene product] [TRRUST; PMID 11278471, 15713458, 17148610, 18606063, 20173029, 9500973]
BCL3 (B-cell lymphoma 3 protein) represses transcription of [this gene product] [ExTRI, TRRUST; PMID 11387332, 14573596, 24459141, 7896265]
AR (Androgen receptor) represses transcription of [this gene product] [ExTRI, HTRIdb, TRRUST, DoRothEA confidence D; PMID 15994225, 18386814, 20610535]
SP1 (Transcription factor Sp1) induces transcription of [this gene product] [ARACNe-GTEx, ExTRI, TRRUST, DoRothEA confidence A; PMID 20427719, 20538607, 9151857]
BCL6 (B-cell lymphoma 6 protein) represses transcription of [this gene product] [ExTRI, NTNU.Curated, TRRUST, DoRothEA confidence D; PMID 15611242, 19487462]
CEBPA (CCAAT/enhancer-binding protein alpha) induces transcription of [this gene product] [ExTRI, NTNU.Curated, PAZAR, TFactS, DoRothEA confidence D; PMID 19380823, 21346255]
EGR1 (Early growth response protein 1) induces transcription of [this gene product] [ExTRI, NTNU.Curated, PAZAR, TRRUST, DoRothEA confidence A; PMID 10671503, 9053449]
FOSB+JUN complex represses transcription of [this gene product] [ExTRI, TRRUST; PMID 1740105, 20188076]
FOSB+JUNB complex represses transcription of [this gene product] [ExTRI, TRRUST; PMID 1740105, 20188076]
FOSB+JUND complex represses transcription of [this gene product] [ExTRI, TRRUST; PMID 1740105, 20188076]
FOSL1+JUN complex represses transcription of [this gene product] [ExTRI, TRRUST; PMID 1740105, 20188076]
FOSL1+JUNB complex represses transcription of [this gene product] [ExTRI, TRRUST; PMID 1740105, 20188076]
FOSL1+JUND complex represses transcription of [this gene product] [ExTRI, TRRUST; PMID 1740105, 20188076]
FOSL2+JUN complex represses transcription of [this gene product] [ExTRI, TRRUST; PMID 1740105, 20188076]
FOSL2+JUNB complex represses transcription of [this gene product] [ExTRI, TRRUST; PMID 1740105, 20188076]
FOSL2+JUND complex represses transcription of [this gene product] [ExTRI, TRRUST; PMID 1740105, 20188076]
FOS+JUN complex represses transcription of [this gene product] [ExTRI, TRRUST; PMID 1740105, 20188076]
FOS+JUNB complex represses transcription of [this gene product] [ExTRI, TRRUST; PMID 1740105, 20188076]
FOS+JUND complex represses transcription of [this gene product] [ExTRI, TRRUST; PMID 1740105, 20188076]
FOXP3 (Forkhead box protein P3) induces transcription of [this gene product] [HTRIdb, IntAct; PMID 25567984, 20554955]
JUN complex represses transcription of [this gene product] [ExTRI, TRRUST; PMID 1740105, 20188076]
JUNB complex represses transcription of [this gene product] [ExTRI, TRRUST; PMID 1740105, 20188076]
JUNB+JUND complex represses transcription of [this gene product] [ExTRI, TRRUST; PMID 1740105, 20188076]
JUND complex represses transcription of [this gene product] [ExTRI, TRRUST; PMID 1740105, 20188076]
JUN+JUNB complex represses transcription of [this gene product] [ExTRI, TRRUST; PMID 1740105, 20188076]
JUN+JUND complex represses transcription of [this gene product] [ExTRI, TRRUST; PMID 1740105, 20188076]
NR3C1 (Glucocorticoid receptor) represses transcription of [this gene product] [SIGNOR, TRRUST, DoRothEA confidence D; PMID 17016446, 8639160]
RBPJ (Recombining binding protein suppressor of hairless) induces transcription of [this gene product] [DoRothEA-A, HTRI, HTRIdb, TFactS, TRRUST, DoRothEA confidence A; PMID 11591772, 14570916]
TNFAIP3 (Tumor necrosis factor alpha-induced protein 3) represses transcription of [this gene product] [TRRUST; PMID 19124729, 24039598]
TP53 (Cellular tumor antigen p53) induces transcription of [this gene product] [ARACNe-GTEx, ExTRI, TRRUST, DoRothEA confidence D; PMID 15988033, 8247545]
APEX1 (DNA repair nuclease/redox regulator APEX1) induces transcription of [this gene product] [TRRUST; PMID 17045925]
BTF3 (Transcription factor BTF3) represses transcription of [this gene product] [TRRUST; PMID 17312387]
ELF1 (ETS-related transcription factor Elf-1) induces transcription of [this gene product] [ARACNe-GTEx, ExTRI, FANTOM4, NTNU.Curated, DoRothEA confidence D; PMID 16513841]
EP300 (Histone acetyltransferase p300) induces transcription of [this gene product] [TRRUST; PMID 9560267]
ETV3 (ETS translocation variant 3) represses transcription of [this gene product] [ARACNe-GTEx, TRRUST, DoRothEA confidence A; PMID 18025162]
FHL2 (Four and a half LIM domains protein 2) induces transcription of [this gene product] [TRRUST; PMID 18752053]
FOS (Protein c-Fos) represses transcription of [this gene product] [PAZAR, TRRUST, DoRothEA confidence A; PMID 20188076]
GATA3 (Trans-acting T-cell-specific transcription factor GATA-3) induces transcription of [this gene product] [KEGG, PAZAR, TRRUST, DoRothEA confidence A; PMID 19686049]
HDAC1 (Histone deacetylase 1) represses transcription of [this gene product] [TRRUST; PMID 24448807]
HDAC9 (Histone deacetylase 9) represses transcription of [this gene product] [TRRUST; PMID 15964798]
HOXA9 (Homeobox protein Hox-A9) represses transcription of [this gene product] [TRRUST, DoRothEA confidence D; PMID 18068911]
HSF1 (Heat shock factor protein 1) induces transcription of [this gene product] [TRRUST, DoRothEA confidence D; PMID 18689673]
LYL1 (Protein lyl-1) represses transcription of [this gene product] [TRRUST, DoRothEA confidence D; PMID 10023675]
NOTCH1 (Neurogenic locus notch homolog protein 1) induces transcription of [this gene product] [SIGNOR, TFactS; PMID 11591772]
NR1H4 (Bile acid receptor) induces transcription of [this gene product] [TRRUST, DoRothEA confidence D; PMID 21364590]
NR1I2 (Nuclear receptor subfamily 1 group I member 2) represses transcription of [this gene product] [TRRUST, DoRothEA confidence D; PMID 22248096]
PARP1 (Poly [ADP-ribose] polymerase 1) regulates transcription of [this gene product] [TRRUST; PMID 16026317]
PIR (Pirin) induces transcription of [this gene product] [TRRUST; PMID 14573596]
PPARGC1A (Peroxisome proliferator-activated receptor gamma coactivator 1-alpha) represses transcription of [this gene product] [SIGNOR; PMID 20404331]
RUNX1 (Runt-related transcription factor 1) induces transcription of [this gene product] [PAZAR, TRRUST, DoRothEA confidence A; PMID 19686049]
SP3 (Transcription factor Sp3) induces transcription of [this gene product] [TRRUST, DoRothEA confidence D; PMID 20538607]
SP4 (Transcription factor Sp4) induces transcription of [this gene product] [TRRUST, DoRothEA confidence D; PMID 20538607]
SRSF1 (Serine/arginine-rich splicing factor 1) represses transcription of [this gene product] [TRRUST; PMID 19183244]
TAL1 (T-cell acute lymphocytic leukemia protein 1) represses transcription of [this gene product] [ExTRI, PAZAR, TRRUST, DoRothEA confidence A; PMID 16778171]
TRIM22 (E3 ubiquitin-protein ligase TRIM22) induces transcription of [this gene product] [TRRUST; PMID 21651891]
USF1 (Upstream stimulatory factor 1) induces transcription of [this gene product] [TRRUST, DoRothEA confidence D; PMID 19686049]
ZNF382 (Zinc finger protein 382) represses transcription of [this gene product] [TRRUST, DoRothEA confidence D; PMID 20682794]
Transcription factors without a cited paper, each regulates transcription of [this gene product]: MYB, TBX21 [KEGG, ReMap, DoRothEA confidence D]; NFATC1 [JASPAR, KEGG, ReMap, DoRothEA confidence C]
hsa-miR-146;hsa-miR-146a targets the mRNA of [this gene product] [miRTarBase, ncRDeathDB; PMID 18504431, 20124483, 23706078, 25052989, 20061417, 25123132, 25712342]
hsa-miR-9 targets the mRNA of [this gene product] [miRTarBase, miRecords; PMID 19289835, 19702828, 20102618, 22131135, 22825752, 26248136, 27603333]
hsa-miR-146a-3p targets the mRNA of [this gene product] [ncRDeathDB; PMID 20061417, 25123132, 25712342]
hsa-miR-139 targets the mRNA of [this gene product] [miRTarBase; PMID 24158791]
hsa-miR-143 targets the mRNA of [this gene product] [ncRDeathDB; PMID 25270212]
hsa-miR-143* targets the mRNA of [this gene product] [ncRDeathDB; PMID 25270212]
hsa-miR-146b-5p targets the mRNA of [this gene product] [miRTarBase; PMID 18504431]
hsa-miR-149* targets the mRNA of [this gene product] [miRTarBase; PMID 36250208]
hsa-miR-155-5p targets the mRNA of [this gene product] [miRTarBase; PMID 26934326]
hsa-miR-199a-5p targets the mRNA of [this gene product] [miRTarBase; PMID 24299514]
hsa-miR-21 targets the mRNA of [this gene product] [ncRDeathDB; PMID 25000291]
hsa-miR-21* targets the mRNA of [this gene product] [ncRDeathDB; PMID 25000291]
hsa-miR-301;hsa-miR-301a targets the mRNA of [this gene product] [ncRDeathDB; PMID 22373864]
hsa-miR-301a-5p targets the mRNA of [this gene product] [ncRDeathDB; PMID 22373864]
hsa-miR-31 targets the mRNA of [this gene product] [ncRDeathDB; PMID 22264793]
hsa-miR-31* targets the mRNA of [this gene product] [ncRDeathDB; PMID 22264793]
hsa-miR-362-3p targets the mRNA of [this gene product] [ncRDeathDB; PMID 24495516]
hsa-miR-362-5p targets the mRNA of [this gene product] [ncRDeathDB; PMID 24495516]
hsa-miR-3976 targets the mRNA of [this gene product] [miRTarBase; PMID 37427366]
hsa-miR-491 targets the mRNA of [this gene product] [ncRDeathDB; PMID 20015148]
hsa-miR-508 targets the mRNA of [this gene product] [miRTarBase; PMID 26801246]
Small molecules without a cited paper, each acts on [this gene product]: 2708, 387447, 4212, 5426 [CancerDrugsDB]
Phosphorylation at Ser20 by PRKDC [PhosphoSite]
Phosphorylation at Ser80 by IKBKB [PhosphoSite, Sparser; PMID 31598684]
Phosphorylation at Ser328 by CHEK1 [PhosphoSite, SIGNOR; PMID 22152481]
Phosphorylation at Ser329 by CHEK1 [PhosphoSite]
Phosphorylation at Ser337 by PRKACA [PhosphoSite, RLIMS-P, SIGNOR; PMID 15642694, 17959673]
Phosphorylation at Ser338 by PRKACA [HPRD, KEA, PhosphoSite, phosphoELM; PMID 12947093, 15642694]; PRKX [HPRD, PhosphoSite, phosphoELM]; PRKY [HPRD, PhosphoSite, phosphoELM]
Phosphorylation at Ser900 by GSK3B [HPRD, KEA, PhosphoSite; PMID 11425860]
Phosphorylation at Ser903 by GSK3B [KEA, PhosphoSite, REACH, SIGNOR, Sparser, phosphoELM; PMID 12871932, 17693123, 24618402, 26999213]
Phosphorylation at Ser904 by GSK3B [HPRD, KEA, PhosphoNetworks, PhosphoSite, phosphoELM; PMID 11425860, 18669648, 12871932]
Phosphorylation at Ser907 by GSK3B [KEA, PhosphoSite, REACH, SIGNOR, Sparser, phosphoELM; PMID 12871932, 24618402, 26999213]
Phosphorylation at Ser908 by GSK3B [HPRD, KEA, PhosphoSite, phosphoELM; PMID 11425860, 18669648, 12871932]
Phosphorylation at Ser922 by CHUK [HPRD, KEA; PMID 10469655]
Phosphorylation at Ser923 by IKBKB [BEL-Large-Corpus, KEA, PhosphoSite, REACH, SIGNOR, phosphoELM; PMID 10469655, 11158290, 11246025, 15212693]; CHUK [HPRD, KEA, PhosphoSite, REACH, SIGNOR, phosphoELM; PMID 10469655, 11158290, 11246025, 11297557]
Phosphorylation at Ser924 by IKBKB [HPRD, KEA, PhosphoNetworks, PhosphoSite, phosphoELM; PMID 10469655, 11158290]; CHUK [HPRD, KEA, PhosphoSite, phosphoELM; PMID 10469655, 11158290]; IKBKE [HPRD, PhosphoSite, phosphoELM]; TBK1 [HPRD, PhosphoSite, phosphoELM]
Phosphorylation at Ser927 by IKBKB [NCI-PID, PhosphoSite, REACH, RLIMS-P, SIGNOR, Sparser, dbPTM, phosphoELM; PMID 10469655, 11158290, 11297557, 11976329, 18782567, 19519322, 26999213, 27187478, 27554194, 29485707, 29642643, 32724474, 12482991]; CHUK [KEA, PhosphoSite, REACH, SIGNOR, Sparser, phosphoELM; PMID 10469655, 11158290, 12482991, 11297557, 11976329, 27554194]
Phosphorylation at Ser928 by CHUK [HPRD, KEA, PhosphoSite, phosphoELM; PMID 10469655, 11158290, 11976329, 12482991]; IKBKB [HPRD, KEA, PhosphoNetworks, PhosphoSite, phosphoELM; PMID 11976329]; IKBKE [HPRD, PhosphoSite, phosphoELM]; TBK1 [HPRD, PhosphoSite, phosphoELM]
Phosphorylation at Thr931 by CHUK [SIGNOR; PMID 10469655]
Phosphorylation at Ser932 by IKBKB [NCI-PID, PhosphoSite, REACH, SIGNOR, Sparser, dbPTM; PMID 10469655, 11158290, 11246025, 18782567, 26999213, 27402796, 32724474, 12482991]; CHUK [PhosphoSite, REACH, SIGNOR; PMID 10469655, 11246025, 11297557]
Phosphorylation at Thr932 by CHUK [HPRD, KEA; PMID 10469655]
Phosphorylation at Ser933 by CHUK [HPRD, KEA, PhosphoSite; PMID 10469655]; IKBKB [HPRD, PhosphoSite]
Phosphorylation at Ser937 by PRKACA [SIGNOR; PMID 19531803]
Binding partners, no direction known: ABCC11 [KEGG]; ABCC2 [InnateDB, Lit-BM-17; PMID 21988832]; ACACA [KEGG]; ACACB [KEGG]; AR [HPRD, SPIKE; PMID 8798655, 16713569]; ATF2 [InnateDB, Macrophage; PMID 7692236, 17012236]; ATF3 [HPRD, InnateDB; PMID 7692236]; ATF7IP [KEGG]; AZI2 [KEGG]; C7 [KEGG]; CCL3L1 [KEGG]; CCL4L1 [KEGG]; CCL7 [KEGG]; CEBPB [BioGRID, HPRD, InnateDB, NetPath, SPIKE, Wang; PMID 1518839, 19903813, 11160296]; CERS1 [KEGG]; CLGN [KEGG]; COPB2 [HINT, IntAct, Lit-BM-17, NetPath, SPIKE; PMID 14743216, 21988832, 25609649]; CPAP [KEGG]; CTNNB1 [HINT, HPRD, InnateDB, IntAct, Lit-BM-17, SPIKE; PMID 15829968, 19358846, 17704137, 25241761]; CTSL [KEGG]; CXCL6 [KEGG]; ELF1 [BioGRID, HINT, HPRD, InnateDB; PMID 7862168, 9094628]; ELF3 [BioGRID, HPRD; PMID 11036073]; ESR1 [HINT, HPRD, InnateDB, IntAct; PMID 19350539, 7651415]; FBXW11 [CancerCellMap, HINT, HPRD, InnateDB, SPIKE; PMID 12482991, 33961781, 10755617]; HDAC1 [HPRD, IntAct, Lit-BM-17, SPIKE; PMID 11931769, 14678988, 25241761, 12972430, 17827154, 24448807, 17145710]; HGF [KEGG]; HIF1AN [DIP, IntAct, Lit-BM-17; PMID 17003112, 25609649]; HMGA2 [HPRD, InnateDB, Lit-BM-17; PMID 12693954]; HSP90AB1 [Lit-BM-17, SPIKE; PMID 25241761, 25609649, 14743216]
Binding partners, no direction known: HSPA1A [InnateDB, SPIKE; PMID 9250404, 14743216]; HSPA1L [Lit-BM-17, SPIKE; PMID 25241761, 25609649, 14743216]; IFNE [KEGG]; IFNK [KEGG]; IFNW1 [KEGG]; IL13 [KEGG]; KLF5 [BioGRID, HPRD, SPIKE; PMID 14573617, 16713569]; KPNA3 [CancerCellMap, HPRD, NetPath, SPIKE, Wang; PMID 14743216]; KPNA4 [HINT, SPIKE; PMID 14743216, 35260573, 35338144]; LYL1 [HPRD, Lit-BM-17; PMID 10023675]; LYPLA1 [KEGG]; MOK [KEGG]; MT-CO2 [KEGG]; NAA25 [KEGG]; NCKAP1 [KEGG]; NCOA1 [BioGRID, HINT, HPRD, SPIKE; PMID 9556555, 10847592]; [this gene product] [BioGRID, CancerCellMap, DIP, HINT, HPRD, InnateDB, IntAct, Lit-BM-17, NetPath, SPIKE; PMID 1508666, 10655476, 9368006, 11880271, 12414801, 12482991, 12832462, 14645533, 14743216, 15043934, 19683540, 8428580, 8887676, 9556555, 9722548, 11943214, 14678988, 8139561, 9738011, 12388374, 18321863, 9315679, 21988832, 15169888, 25609649, 10469655, 11356851, 11571291, 12709443, 20110362, 9426183, 12399470]; NFKB2 [CancerCellMap, HINT, HPRD, InnateDB, IntAct, Lit-BM-17, Macrophage, NetPath, SPIKE, Wang; PMID 14743216, 15660126, 35271311, 12709443, 15169888, 17292587, 17548614, 17855547, 25225662, 9315679, 21988832, 17962807, 25609649, 16970925, 17254973, 9681829, 17145710]; NFKBIZ [BioGRID, CancerCellMap, HPRD, InnateDB, KEGG, Lit-BM-17, Macrophage, NetPath; PMID 11356851, 15241416, 16513645, 19783680, 21224476, 21988832, 17349209, 17561400]; NLRP3 [KEGG]; NOTCH1 [BioGRID, HINT, HPRD, NetPath, SPIKE, Wang; PMID 11418662, 16319921, 8642313, 16713569]; OSGEPL1 [KEGG]; PDCD11 [HPRD, Lit-BM-17, SPIKE; PMID 14624448, 17145710]; REL [CancerCellMap, HINT, HPRD, InnateDB, IntAct, Macrophage, NetPath, SPIKE, Wang; PMID 15143182, 14743216, 33961781, 35271311, 17962807, 15818410, 9315679, 10497169, 14668329, 15145317, 15371334, 16285893, 16513645, 17072323, 17072327, 7867065, 9597130, 17145710]; RELB [CancerCellMap, HINT, HPRD, InnateDB, IntAct, Lit-BM-17, Macrophage, NetPath, SPIKE, Wang; PMID 14743216, 33961781, 35271311, 17962807, 18321863, 7925301, 9315679, 21988832, 22808155, 25609649, 12505990, 15145317, 15214841, 15371334, 17072323, 17561400, 7410453354, 9135156, 12709443, 17145710]; RPS3 [HPRD, InnateDB, IntAct; PMID 18045535]; RUVBL2 [HINT, SPIKE; PMID 14743216, 15829968]; S100A14 [KEGG]; S100A7A [KEGG]; S100A8 [KEGG]
Binding partners, no direction known: S100A9 [KEGG]; SETD2 [KEGG]; SPAG9 [HPRD, IntAct, NetPath, SPIKE; PMID 14743216]; STAT3 [HPRD, Lit-BM-17, SPIKE; PMID 12057007, 25241761, 16713569]; STAT6 [HPRD, NetPath, SPIKE, Wang; PMID 9584180]; TERF1 [KEGG]; TGIF1 [KEGG]; TRIP4 [HPRD, Lit-BM-17; PMID 12077347]; TUBGCP2 [KEGG]

Intercellular roles and location: ecm, extracellular, intracellular
SIGNOR pathways: Glucocorticoid receptor Signaling; NOTCH Signaling
NetPath pathways: Advanced glycation end-products (AGE/RAGE); B cell receptor (BCR); Brain-derived neurotrophic factor (BDNF); Corticotropin-releasing hormone (CRH); Epidermal growth factor receptor (EGFR); Fibroblast growth factor-1 (FGF1); Gastrin; Ghrelin; Inhibitor of differentiation (ID); Interleukin-1 (IL-1); Interleukin-2 (IL-2); Interleukin-3 (IL-3); Interleukin-4 (IL-4); Interleukin-5 (IL-5); Interleukin-6 (IL-6); Leptin; Notch; Oncostatin-M (OSM); Prolactin; Receptor activator of nuclear factor kappa-B ligand (RANKL); T Cell Receptor (TCR); TNF-related weak inducer of apoptosis (TWEAK); Thymic stromal lymphopoietin (TSLP); Transforming growth factor beta (TGF-beta) receptor; Tumor necrosis factor (TNF) alpha
SignaLink pathways: B-cell receptor; T-cell receptor

Target: NFKB1
Identifier: P19838
Protein name: Nuclear factor NF-kappa-B p105 subunit